A compound

Properties
  Formula: C22H21ClN2O8
  Exact mass: 476.0986
  Mol weight: 476.86

The compound described above: 5a,11a-Dehydrochlortetracycline
KEGG compound C18298
Also called: Dehydrochlortetracycline; 5a,11a-Dehydro-7-chlorotetracycline

Cross-references
  PubChem: 103061480
  ChEBI: 81649
